SERPING1 (Homo sapiens): relations recorded in Comparative Toxicogenomics Database
Pathway Commons computed the links between genes from records about chemicals. Many just mean that two genes share a chemical or a treatment in the cited papers.

SERPING1 has its expression controlled by IFNA1 [PMID 20370541]; IFNA13 [PMID 20370541]; INS [PMID 28628672]; NOG [PMID 27188386].
SERPING1 has its state changed by ABCG2 [PMID 23896426, 37660740]; ATOX1 [PMID 23896426, 32278528]; ATP7A [PMID 11350187, 14985339, 15467011, 15923132, 21336677, 23345593 and 5 more]; ATP7B [PMID 16549536, 23896426, 24368744, 24522273, 32278528]; CLDN3 [PMID 23053666, 23896426]; CLDN4 [PMID 23053666, 23896426]; ESR1 [PMID 23896426, 31689473]; GCLC [PMID 23896426]; MT1A [PMID 22995156, 23896426]; MT2A [PMID 20303360, 21328412, 23896426]; MTHFR [PMID 23896426, 24583748]; SCO1 [PMID 21563821, 23896426]; SCO2 [PMID 21563821, 23345593, 23896426]; SELENBP1 [PMID 23720494, 23896426]; SLC11A2 [PMID 12388109, 22562489, 23896426, 28904291]; SLC31A1 [PMID 23896426, 25594011, 32278528]; SLC31A2 [PMID 23896426, 24522273]; SLC39A14 [PMID 23896426, 28904291]; SLC39A8 [PMID 22345571, 23896426, 26102734, 34822840]; SLC47A1 [PMID 23896426, 27871888]; SLC47A2 [PMID 23896426, 27871888]; SLC8A1 [PMID 10329968, 23896426]; SMIM1 [PMID 23720494, 23896426]; TNF [PMID 22345571, 23896426]; TRPM7 [PMID 23896426, 32080757].
SERPING1 has its state changed by TRPV5 [PMID 23896426, 23968883]; TRPV6 [PMID 21146870, 23896426, 23968883].
SERPING1 is affected by 2,3,7,8-tetrachlorodibenzodioxine [PMID 20106945, 21632981, 32109520]; 3-isobutyl-1-methyl-7H-xanthine [PMID 28628672]; Arsenic [PMID 28793237]; CGP 52608 [PMID 28238834]; Copper; Delta(9)-tetrahydrocannabinol [PMID 29691375]; Mercury [PMID 22030286]; N-methyl-N'-nitro-N-nitrosoguanidine [PMID 12634122]; S-(1,2-dichlorovinyl)-L-cysteine [PMID 35811015]; Vitamin E [PMID 19244175]; aflatoxin B1 [PMID 27153756]; all-trans-retinoic acid [PMID 20488242, 21934132, 33167477]; benzo[a]pyrene [PMID 22228805, 22316170, 27901495]; benzo[a]pyrene diol epoxide I [PMID 20382639]; bis(2-ethylhexyl) phthalate [PMID 28412506]; bisphenol A [PMID 28628672, 31601247]; bisphenol F [PMID 28628672]; butanal [PMID 26079696]; butyric acid [PMID 34581912]; cadmium atom [PMID 35301059]; copper(II) sulfate [PMID 19549813]; cyclosporin A [PMID 20106945, 25562108, 27989131]; danazol [PMID 4014294]; dexamethasone [PMID 28628672]; dimethylarsinic acid [PMID 28793237].
SERPING1 is affected by dorsomorphin [PMID 27188386]; doxorubicin [PMID 29803840]; entinostat [PMID 27188386]; hydralazine [PMID 17183730]; indometacin [PMID 28628672]; isotretinoin [PMID 20436886]; methcathinone [PMID 22303338]; nickel atom; olanzapine [PMID 25821032]; paracetamol [PMID 27761495, 29067470]; phenylmercury acetate [PMID 26272509, 27188386]; progesterone [PMID 21540246, 23018184]; silicon dioxide [PMID 25351596]; sodium arsenite [PMID 28589171, 29301061, 29361514]; sulforaphane; valproic acid [PMID 17183730, 23179753, 24383497, 25979313, 26272509, 27188386 and 2 more]; zidovudine [PMID 20370541].
SERPING1 is in a complex with RORA.